# PTEN FAMILY
Organism: Homo sapiens
Source: DGIdb, category

Members (7):
1. PTEN, TNS1, TNS2, TNS3, TNS4, TPTE, TPTE2